Pathway figure: Tissue factor pathway inhibitor prevents airway obstruction, respiratory failure and death due to sulfur mustard analog inhalation
Paper: Tissue factor pathway inhibitor prevents airway obstruction, respiratory failure and death due to sulfur mustard analog inhalation. Raymond C. Rancourt, et al. Toxicol Appl Pharmacol. ;272(1):86-95. PMC3775856, F10
Possible Homo sapiens genes, matched automatically to the figure's text: TFPI, PLG, CAST
Possible Mus musculus genes, matched automatically to the figure's text: Tfpi, Plg, Cast

Caption: Sulfur mustard inhalation causes injury and subsequent permeability of airways to blood-derived coagulation factors. Activation of the coagulation cascade occurs when extravascular TF present in airways binds FVII, converting it to FVIIa, followed by conversion of FX to active FXa. Factor Xa catalyzes the activation of prothrombin to thrombin, which in turn converts fibrinogen to fibrin. Excessive fibrin deposition causes airway occlusion by forming obstructive casts. TFPI is a serine protease inhibitor capable of binding active sites on both TF/FVIIa complex and FXa. By these inhibitory interactions, TFPI functions as the endogenous regulator of the TF-dependent coagulation. However, TFPI levels are insufficient to prevent airway coagulation during acute lung injury. Airway casts are removed by the fibrinolytic action of plasmin. PAI-1 is elevated in response to acute lung injury and blocks fibrinolysis by inhibiting the plasminogen activators uPA and tPA. This allows nascent airway casts to increase in size.
